Reaction: a cis-delta19-C38:1-[acp] + Malonyl-acyl-carrierprotein- = a cis-delta21-3-oxo-C40:1-[acp] + CO2 + ACP
Not balanced or not checked.
Compounds:
- a cis-delta19-C38:1-[acp] (MNXM11086; metacycM:cis-delta19-C38-ACPs), C52H97N3O9PS*2, charge -1, SMILES [*]N[C@@H](COP(=O)([O-])OCC(C)(C)[C@@H](O)C(=O)NCCC(=O)NCCSC(=O)CCCCCCCCCCCCCCCCC/C=C\CCCCCCCCCCCCCCCCCC)C([*])=O
- Malonyl-acyl-carrierprotein- (MNXM731940; seedM:cpd11492)
- a cis-delta21-3-oxo-C40:1-[acp] (MNXM11088; metacycM:cis-delta21-3-oxo-C40-ACPs), C54H99N3O10PS*2, charge -1, SMILES [*]N[C@@H](COP(=O)([O-])OCC(C)(C)[C@@H](O)C(=O)NCCC(=O)NCCSC(=O)CC(=O)CCCCCCCCCCCCCCCCCCC/C=C\CCCCCCCCCCCCCCCC)C([*])=O
- CO2 (MNXM13; chebi:16526), CO2, charge 0, SMILES O=C=O
- ACP (MNXM740696; seedM:cpd11493)

The same reaction in each source database:
- ModelSEED: Malonyl-acyl-carrierprotein- + a cis-delta19-C38:1-[acp] = CO2 + ACP + a cis-delta21-3-oxo-C40:1-[acp]

Names: cis-delta21-3-oxo-C40:1-[acyl-carrier protein] synthase

Source identifiers: ModelSEED rxn44548
MetaNetX MNXR185790
